Testosterone
Danio rerio, Comparative Toxicogenomics Database, MeSH D013739

Testosterone results in increased expression of protein:
- cyp19a1b (PMID 27245768)

Interactions in context:
- LEPA promotes the reaction [Oxygen deficiency results in increased abundance of Testosterone] (PMID 22816610)
- UGT5A5 protein results in increased glucuronidation of Testosterone (PMID 24728488)
- UGT5B2 protein results in increased glucuronidation of Testosterone (PMID 24728488)
- UGT5E1 protein results in increased glucuronidation of Testosterone (PMID 24728488)

Effects on cell and tissue processes:
- Testosterone affects locomotory behavior (PMID 29078070)
- [bisphenol S affects regulation of steroid hormone secretion] which results in decreased abundance of Testosterone, in Plasma (PMID 35595038)
- [bisphenol AF affects steroid metabolic process] which affects the secretion of Testosterone, in Gonads (PMID 36801538)
- [bisphenol AF affects steroid metabolic process] which results in decreased secretion of Testosterone, in Gonads (PMID 36801538)
- [fluorene-9-bisphenol affects steroid metabolic process] which results in decreased secretion of Testosterone, in Gonads (PMID 36801538)
- [azoxystrobin affects testosterone biosynthetic process] which affects the abundance of Testosterone, in Embryo, Nonmammalian (PMID 30615409)
- [methylparaben affects testosterone biosynthetic process] which results in decreased abundance of Testosterone, in Embryo, Nonmammalian, Blood (PMID 36470324)
